Organism: Xylaria hypoxylon
Core enzymes: HR-PKS, TC (Class1)

Genes, in cluster order
- xhPKS (Xh_001586; ncbi:Xh_001586-T1; 2523 aa, -): polyketide synthase XhPKS
- xhL7 (Xh_001587; ncbi:Xh_001587-T1; 499 aa, +): cytochrome P450 monooxygenase XhL7
- xhL6 (Xh_001588; ncbi:Xh_001588-T1; 310 aa, +): short-chain dehydrogenase/reductase XhL6
- xhL5 (Xh_001589; ncbi:Xh_001589-T1; 582 aa, -): major facilitator superfamily transporter XhL5
- xhL4 (Xh_001590; ncbi:Xh_001590-T1; 576 aa, -): cytochrome P450 monooxygenase XhL4
- xhL3 (Xh_001591; ncbi:Xh_001591-T1; 511 aa, +): cytochrome P450 monooxygenase XhL3
- xhL2 (Xh_001592; ncbi:Xh_001592-T1; 513 aa, +): FAD-linked oxidoreductase XhL2
- xhL1 (Xh_001593; ncbi:Xh_001593-T1; 484 aa, -): acyltransferase XhL1
- xhTc (Xh_001594; ncbi:Xh_001594-T1; 311 aa, -): terpene synthase XhTc. EC 4.2.3.9
- xhR1 (Xh_001595; ncbi:Xh_001595-T1; 578 aa, +): cytochrome P450 monooxygenase XhR1
- xhR2 (Xh_001596; ncbi:Xh_001596-T1; 307 aa, -): short-chain dehydrogenase/reductase XhR2
- xhR3 (Xh_001597; ncbi:Xh_001597-T1; 461 aa, -): transcription factor XhR3

References: PMID 38033887, doi:10.1039/d3sc04172g

The cluster makes eremoxylarin D (FunBGCs FBGC00686).